TXLNG: pathway-derived functional interactions
Reactome functional interaction network. Organism: Homo sapiens.

TXLNG inhibits (-) and is acted on by [activation, inhibition] JUN, JUNB.
TXLNG is acted on by [activation, same complex, shared input] FOSL1.